monoacylsucrose biosynthesis (Solanum)

Organisms with evidence: Solanum lycopersicum, Solanum pennellii
Source: MetaCyc

Identifier: PWY18C3-8
Pathway class: Acylsugar biosynthesis
Part of: superpathway of acylsucrose biosynthesis (cultivated tomato)
Linked pathways: 4-(3-methylbutanoyl)sucrose -> diacylsucrose biosynthesis (Solanum); sucrose -> sucrose biosynthesis II -> sucrose biosynthesis I (from photosynthesis)
Expected taxonomic range: Solanaceae
Expected taxonomic range: Solanaceae

Reaction steps:
1. sucrose + isobutanoyl-CoA => 4-(isobutanoyl)sucrose + coenzyme A (EC 2.3.1.-; RXN18C3-24)
   enzyme: sucrose 4-O-isobutyryltransferase, gene not recorded (protein sucrose 4-O-acyltransferase); inhibited by lauroyl-CoA
   enzyme: sucrose 4-O-isobutyryltransferase, gene not recorded (protein sucrose 4-O-acyltransferase)
   enzyme: sucrose 4-isobutanoyltransferase [Solanum lycopersicum], encoded by ASAT1
   enzyme: sucrose 4-isobutanoyltransferase [Solanum pennellii], encoded by ASAT1
2. sucrose + isovaleryl-CoA => 4-(3-methylbutanoyl)sucrose + coenzyme A (EC 2.3.1.-; RXN18C3-25)
   enzyme: sucrose 4-O-isovaleryltransferase, gene not recorded (protein sucrose 4-O-acyltransferase)
   enzyme: sucrose 4-isovaleroyltransferase [Solanum lycopersicum], encoded by ASAT1
   enzyme: sucrose 4-isovaleroyltransferase [Solanum pennellii], encoded by ASAT1
3. sucrose + 2-methylbutanoyl-CoA => 4-(2-methylbutanoyl)sucrose + coenzyme A (EC 2.3.1.-; RXN18C3-26)
   enzyme: sucrose 4-O-2-methyl-butyryltransferase, gene not recorded (protein sucrose 4-O-acyltransferase)
   enzyme: sucrose 4-2-methylbutanoyltransferase [Solanum lycopersicum], encoded by ASAT1
   enzyme: sucrose 4-2-methylbutanoyltransferase [Solanum pennellii], encoded by ASAT1
4. sucrose + decanoyl-CoA => 4-decanoylsucrose + coenzyme A (EC 2.3.1.-; RXN18C3-27)
   enzyme: sucrose 4-O-decanoyltransferase, gene not recorded (protein sucrose 4-O-acyltransferase)
   enzyme: sucrose 4-decanoyltransferase [Solanum lycopersicum], encoded by ASAT1
   enzyme: sucrose 4-decanoyltransferase [Solanum pennellii], encoded by ASAT1
5. sucrose + lauroyl-CoA => 4-dodecanoylsucrose + coenzyme A (EC 2.3.1.-; RXN18C3-28)
   enzyme: sucrose 4-O-lauroyltransferase, gene not recorded (protein sucrose 4-O-acyltransferase)
   enzyme: sucrose 4-lauroyltransferase [Solanum lycopersicum], encoded by ASAT1
   enzyme: sucrose 4-lauroyltransferase [Solanum pennellii], encoded by ASAT1

Genes (1): ASAT1
